# PtdIns phosphatase
Organism: Homo sapiens
Source: Adhesome, mainclass

Members (3):
1. INPP5D, INPPL1, PTEN